Type: synthetic organic, approved drug

Targets:
1. Kir6.1 [Kcnj8] (activator, agonist, non-selective; mouse; PMID 9130167)
2. Kir6.2 [Kcnj11] (activator, agonist, non-selective; pEC50 4.2; mouse; PMID 7502040)
3. Kir6.2 [Kcnj11] (activator, agonist, non-selective; rat; PMID 8798681)

Ligand: diazoxide